MNXR189786: Phosphatidylinositol-3,4,5-trisphosphate 3-phosphatase

Reaction: Phosphatidylinositol-3,4,5-trisphosphate (Homo sapiens) + H2O = Phosphatidylinositol 4,5-bisphosphate (Homo sapiens) + phosphate
Mass and charge balanced.
Compounds:
- Phosphatidylinositol-3,4,5-trisphosphate (Homo sapiens) (MNXM1103822; biggM:pail345p_hs), C11H13O22P4*2, charge -7, SMILES [*]C(=O)OC[C@H](COP(=O)([O-])O[C@H]1[C@H](O)[C@@H](OP(=O)([O-])[O-])[C@H](OP(=O)([O-])[O-])[C@@H](OP(=O)([O-])[O-])[C@H]1O)OC([*])=O
- H2O (WATER; mnx:WATER), H2O, charge 0, SMILES [H]O[H]
- Phosphatidylinositol 4,5-bisphosphate (Homo sapiens) (MNXM1106035; biggM:pail45p_hs), C11H14O19P3*2, charge -5, SMILES [*]C(=O)OC[C@H](COP(=O)([O-])O[C@@H]1[C@H](O)[C@H](O)[C@@H](OP(=O)([O-])[O-])[C@H](OP(=O)([O-])[O-])[C@H]1O)OC([*])=O
- phosphate (MNXM9; chebi:43474), HO4P, charge -2, SMILES [H]OP(=O)([O-])[O-]

The same reaction in each source database:
- BiGG PI345P3P (Phosphatidylinositol-3,4,5-trisphosphate 3-phosphatase): Phosphate + Phosphatidylinositol 4,5-bisphosphate (Homo sapiens) = H2O H2O + Phosphatidylinositol-3,4,5-trisphosphate (Homo sapiens)
- BiGG PI345P3Pn (Phosphatidylinositol-3,4,5-trisphosphate 3-phosphatase, nuclear): Phosphate + Phosphatidylinositol 4,5-bisphosphate (Homo sapiens) = H2O H2O + Phosphatidylinositol-3,4,5-trisphosphate (Homo sapiens)
